# C1b-C2b:*-*:C1b+C1c-C1b+C2b; C1c-C2b:O1a-*:C1b+C1b-C1b+C2b
KEGG reaction class RC00785 (atom-type changes at the reaction centre, the different atoms and the matched atoms)

Substrate-product pairs:
(9Z)-Octadecenoic acid / (R)-10-Hydroxystearate
cis-Dec-3-enoyl-[acp] / (3R)-3-Hydroxydecanoyl-[acyl-carrier protein]

Reactions:
(R)-10-Hydroxystearate <=> (9Z)-Octadecenoic acid + H2O (R02813)
(3R)-3-Hydroxydecanoyl-[acyl-carrier protein] <=> cis-Dec-3-enoyl-[acp] + H2O (R04416)
